Aminobenzoate degradation in Corynebacterium striatum
Subsystem of iCstr1197FB23 (BioModels MODEL2304270003), a genome-scale metabolic model of Corynebacterium striatum. It holds 1 reaction and 2 genes.

1. 3-hydroxyacyl-CoA dehydratase (3-hydroxybutanoyl-CoA), EC 4.2.1.150, 4.2.1.17, 4.2.1.55
   (S)-3-Hydroxybutanoyl-CoA <-> Crotonoyl-CoA + H2O  (default)
   Genes: I6J27_03695 or I6J27_03705